RHEA:55652: a 1,2-diacyl-sn-glycero-3-phospho-(1D-myo-inositol 4-phosphate) + H2O = a 1,2-diacyl-sn-glycero-3-phospho-(1D-myo-inositol) + phosphate

Left side:
- a 1,2-diacyl-sn-glycero-3-phospho-(1D-myo-inositol 4-phosphate) [1-phosphatidyl-1D-myo-inositol 4-phosphate(3−)]: CHEBI:58178; formula C11H15O16P2R2, charge -3; SMILES *C(=O)OC[C@H](COP(=O)([O-])O[C@H]1[C@H](O)[C@@H](O)[C@H](OP(=O)([O-])[O-])[C@@H](O)[C@H]1O)OC(*)=O
- H2O [water]: CHEBI:15377; formula H2O, charge 0; SMILES O
Right side:
- a 1,2-diacyl-sn-glycero-3-phospho-(1D-myo-inositol) [1-phosphatidyl-1D-myo-inositol(1−)]: CHEBI:57880; formula C11H16O13PR2, charge -1; SMILES *C(=O)OC[C@H](COP(=O)([O-])O[C@@H]1[C@H](O)[C@H](O)[C@@H](O)[C@H](O)[C@H]1O)OC(*)=O
- phosphate [hydrogenphosphate]: CHEBI:43474; formula HO4P, charge -2; SMILES O=P([O-])([O-])O
Reaction SMILES (left to right): *C(=O)OC[C@]([H])(COP(=O)([O-])O[C@H]1[C@H](O)[C@@H](O)[C@H](OP(=O)([O-])[O-])[C@@H](O)[C@H]1O)OC(*)=O.[H]O[H]>>*C(=O)OC[C@H](COP(=O)([O-])O[C@@H]1[C@H](O)[C@H](O)[C@@H](O)[C@H](O)[C@H]1O)OC(*)=O.O=P([O-])([O-])O
Status: approved, chemically balanced.
Gene Ontology function: GO:0043812 phosphatidylinositol-4-phosphate phosphatase activity
Cross-references: Reactome R-HSA-1675988.2; Reactome R-HSA-1676124.3; Reactome R-HSA-1676133.2; MetaCyc RXN-10961; KEGG R11680
General form of 1 reaction(s):
- 1,2-dioctanoyl-sn-glycero-3-phospho-(1-D-myo-inositol-4-phosphate) + H2O = 1,2-dioctanoyl-sn-glycero-3-phospho-(1D-myo-inositol) + phosphate (RHEA:45836)

Enzymes curated in Swiss-Prot (22 proteins, 11 organisms):
- Homo sapiens (Human): SYNJ2, Polyphosphatidylinositol phosphatase SYNJ2 (O15056; physiological direction left-to-right; by similarity); SYNJ1, Polyphosphatidylinositol phosphatase SYNJ1 (O43426; physiological direction left-to-right; experimental; PMID:10224048, PMID:18093523, PMID:23804563, PMID:27435091); SACM1L, Phosphatidylinositol-3-phosphatase SAC1 (Q9NTJ5; physiological direction left-to-right; experimental; PMID:24209621, PMID:27044890, PMID:29461204, PMID:30659099); INPP5F, Phosphatidylinositide 4-phosphatase SAC2 (Q9Y2H2; physiological direction left-to-right; experimental; PMID:25869668, PMID:25869669)
- Mus musculus (Mouse): Inpp5f, Phosphatidylinositide 4-phosphatase SAC2 (Q8CDA1; physiological direction left-to-right; experimental; PMID:31533953); Synj1, Polyphosphatidylinositol phosphatase SYNJ1 (Q8CHC4; physiological direction left-to-right; by similarity); Synj2, Polyphosphatidylinositol phosphatase SYNJ2 (Q9D2G5; physiological direction left-to-right; by similarity); Sacm1l, Phosphatidylinositol-3-phosphatase SAC1 (Q9EP69; physiological direction left-to-right; experimental; PMID:32931550)
- Rattus norvegicus (Rat): Synj2, Polyphosphatidylinositol phosphatase SYNJ2 (O55207; physiological direction left-to-right; experimental; PMID:11498538, PMID:38442648); Synj1, Polyphosphatidylinositol phosphatase SYNJ1 (Q62910; physiological direction left-to-right; by similarity); Sacm1l, Phosphatidylinositol-3-phosphatase SAC1 (Q9ES21; physiological direction left-to-right; experimental; PMID:10887188, PMID:27044890)
- Saccharomyces cerevisiae (strain ATCC 204508 / S288c) (Baker's yeast): SAC1, Phosphatidylinositol-3-phosphatase SAC1 (P32368; physiological direction left-to-right; experimental; PMID:10625610, PMID:11792713)
- Arabidopsis thaliana (Mouse-ear cress): SAC1, Phosphatidylinositol-3-phosphatase SAC1 (Q7XZU3; physiological direction left-to-right; by similarity)
- Bos taurus (Bovine): SACM1L, Phosphatidylinositol-3-phosphatase SAC1 (A6QL88; physiological direction left-to-right; by similarity); SYNJ1, Polyphosphatidylinositol phosphatase SYNJ1 (O18964; physiological direction left-to-right; by similarity)
- Danio rerio (Zebrafish) (Brachydanio rerio): sacm1lb, Phosphatidylinositol-3-phosphatase SAC1-B (A1L244; physiological direction left-to-right; by similarity); sacm1la, Phosphatidylinositol-3-phosphatase SAC1-A (A4VCH0; physiological direction left-to-right; by similarity); inpp5f, Phosphatidylinositide 4-phosphatase SAC2 (A8E7C5; physiological direction left-to-right; by similarity)
- Dictyostelium discoideum (Social amoeba): sac1, Phosphatidylinositol-3-phosphatase SAC1 (Q55AW9; physiological direction left-to-right; by similarity)
- Drosophila melanogaster (Fruit fly): Sac1, Phosphatidylinositol-3-phosphatase SAC1 (Q9W0I6; physiological direction left-to-right; by similarity)
- Pongo abelii (Sumatran orangutan) (Pongo pygmaeus abelii): SACM1L, Phosphatidylinositol-3-phosphatase SAC1 (Q5R921; physiological direction left-to-right; by similarity)
- Xenopus laevis (African clawed frog): sacm1l, Phosphatidylinositol-3-phosphatase SAC1 (Q6GM29; physiological direction left-to-right; by similarity)

Literature: PMID:23804563, PMID:31533953, PMID:38442648, PMID:10625610, PMID:25869668, PMID:25869669
